Therapeutic Potential of Fingolimod in Diabetes Mellitus and Its Chronic Complications
Therapeutic Potential of Fingolimod in Diabetes Mellitus and Its Chronic Complications. Jie Li, et al. Diabetes Metab Syndr Obes. 2024;17(NA). PMC10840523, F1

S1P metabolic pathway

Automatic matches of the figure's words to Homo sapiens gene names (unchecked): S1PR1, S1PR2, S1PR3, S1PR4, S1PR5
